TPP regulon
Helicobacter pylori J99, RegPrecise 3

Biological process: Thiamine transport; Thiamine biosynthesis
Effector: Thiamine pyrophosphate
Regulator family: RF00059
Regulog: TPP - Helicobacteraceae
Regulator type: RNA regulatory element
Size: 2 genes in 1 operons
Method: comparative genomics reconstruction; positions are relative to the first gene's start codon

Regulated operons:
- pnuT-tnr3. Element: GAGCATTTAAGGGGT... at -97 (score 49.5). Genes: pnuT (jhp1210): Predicted thiamin transporter PnuT; tnr3 (jhp1211): Thiamin pyrophosphokinase (EC 2.7.6.2).
